Relations between molecules in a Homo sapiens pathway from PathBank.
Pathway Commons derived these pairs by rule from the database's reactions. Any PMIDs belong to those reactions, and may not test the pair.

- Each of ABCC8, KCND2, KCNE2, KCNH2, KCNIP2 catalyses a step that precedes the step catalysed by ATP1A1, ATP1A2, ATP1A3, ATP1A4, ATP1B1, ATP1B2, ATP1B3, FXYD2 [PMID 2430951, 2477373, 2559024, 2838329, 8798450, 8918259 and 64 more].
- ALG10B catalyses a step that precedes the step catalysed by ATP1A1, ATP1A2, ATP1A3, ATP1A4, ATP1B1, ATP1B2, ATP1B3, FXYD2.
- Each of ATP1A1, ATP1A2, ATP1A3, ATP1A4, ATP1B1, ATP1B2, ATP1B3, FXYD2 catalyses a step that precedes the step catalysed by CHRNA4, CHRNB2, SCN10A, SCN1B, SCN5A [PMID 1309946, 1325650, 2430951, 2477373, 2559024, 2838329 and 51 more]; SNTA1, SNTB1, SNTB2.
- Each of CHRNA4, CHRNB2 catalyses a step that precedes the step catalysed by ATP1A1, ATP1A2, ATP1A3, ATP1A4, ATP1B1, ATP1B2, ATP1B3, FXYD2 [PMID 1309946, 1325650, 2430951, 2477373, 2559024, 2838329 and 51 more].
- Each of ABCC8, KCND2, KCNE2, KCNH2, KCNIP2 controls transport of the chemical potassium(1+) [PMID 9023774, 9230439, 9452476, 9831708, 10025409, 10219239 and 51 more].
- ALG10B controls transport of the chemical potassium(1+).
- Each of CACNA1A, CACNB1, GRIN1, GRIN2A, ORAI1 controls transport of the chemical calcium(2+) [PMID 1309948, 2457808, 2844759, 5961668, 6218823, 8107964 and 49 more].
- Each of CACNA1C, CACNA2D2 controls transport of the chemical calcium(2+) [PMID 1309948, 2457808, 2844759, 5961668, 6218823, 7641683 and 63 more].
- Each of CACNA1G, CACNA1H, GRIN3A, KCNQ2, KCNQ3, KCNQ4, KCNQ5 controls transport of the chemical calcium(2+).
- Each of CHRNA4, CHRNB2 controls transport of the chemical sodium(1+) [PMID 1309946, 1325650, 7720699, 8626462, 8987816, 9037075 and 38 more]; potassium(1+); calcium(2+) [PMID 1309948, 2457808, 2844759, 5961668, 6218823, 8107964 and 49 more].
- Each of SCN10A, SCN1B, SCN5A controls transport of the chemical sodium(1+) [PMID 1309946, 1325650, 7720699, 8626462, 8987816, 9037075 and 38 more].
- Each of SNTA1, SNTB1, SNTB2 controls transport of the chemical sodium(1+).
- Found in complexes with one another: ATP1A1, ATP1A2, ATP1A3, ATP1A4, ATP1B1, ATP1B2, ATP1B3, FXYD2 [PMID 14681455, 18075585, 19542013, 21228272, 25772291, 35803952 and 1 more].
- Found in complexes with one another: CACNA1A, CACNA2D2, CACNB1.
- Found in complexes with one another: GRIN1, GRIN2A, GRIN3A [PMID 14681455, 18184566, 19793963, 22246434, 24386575, 25556790 and 1 more].
- Found in complexes with one another: CHRNA4, CHRNB2 [PMID 12202488].
- Found in complexes with one another: KCND2, KCNIP2 [PMID 11747815, 14681455].
- Found in complexes with one another: SCN10A, SCN1B.

Genes (36): ABCC8, ALG10B, ATP1A1, ATP1A2, ATP1A3, ATP1A4, ATP1B1, ATP1B2, ATP1B3, CACNA1A, CACNA1C, CACNA1G, CACNA1H, CACNA2D2, CACNB1, CHRNA4, CHRNB2, FXYD2, GRIN1, GRIN2A, GRIN3A, KCND2, KCNE2, KCNH2, KCNIP2, KCNQ2, KCNQ3, KCNQ4, KCNQ5, ORAI1, SCN10A, SCN1B, SCN5A, SNTA1, SNTB1, SNTB2
Small molecules (3): calcium(2+); potassium(1+); sodium(1+)

Pathway: Oxycodone Action Pathway